Compartment model of a mylinated spiral ganglion cell (SGC) and its position in the human cochlea
Peak I of the human auditory brainstem response results from the somatic regions of type I spiral ganglion cells: Evidence from computer modeling. Frank Rattay, et al. Hear Res. 2014 Sep;315(100):67-79. PMC4152002, F2

Compartment model of a mylinated spiral ganglion cell (SGC) and its position in the human cochlea. A: scheme of a type I cell. Myelinated segments are shown in gray. Excitable (active) membranes with high ion channel densities (red segments) in the peripheral terminal P0 and in the nodes of Ranvier are needed for spike amplification. B: Electrical network model. The currents are defined by extracellular potential Ve, intracellular potential Vi, membrane capacitance Cm, membrane conductance Gm and intracellular resistance R. Natural excitation by synaptic current from a hair cell ribbon synapse is simulated as current injection into the first compartment (peripheral terminal P0). For natural excitation all extracellular potentials Ve are assumed to be zero. For nonmyelinated type II cells the same approach was used with uniform ion channel densities as in the original Hodgkin-Huxley model and with constant compartment lengths in the axons. C (left): Cross-section of a human cochlea with two dimensional pathway of the model neuron. Active compartments of the central axon are indicated as C0 (postsomatic segment), C1, C2, etc. The modeled SGC can be activated either by current injection in P0 or by currents from the stimulating electrode. C (right): Simulated neural activities are recorded at distance zel from the midmodiolar plane.
